Sparteine (cpd07669) in ModelSEED biochemistry

formula C15H28N2, charge 2, mass 234.0; SMILES C1CC[NH+]2C[C@@H]3C[C@@H](C[NH+]4CCCC[C@@H]34)[C@H]2C1; InChIKey SLRCCWJSBJZJBV-ZQDZILKHSA-P

Synonyms: (-)-Sparteine

KEGG C10783

Formed in:
- Cadaverine <=> Sparteine (rxn12069)
Consumed in:
- Sparteine => Cytisine (rxn12070)